herical
Mus musculus, Comparative Toxicogenomics Database, MeSH C459781

Effects on cell and tissue processes:
- [Zearalenone affects metabolic process] which results in increased abundance of herical, in Liver (PMID 34537261)
- [Atrazine affects terpene metabolic process] which results in increased abundance of herical, in Liver (PMID 33485040)
